CSNK1A1: pathway-derived functional interactions
Reactome functional interaction network. Organism: Homo sapiens.

CSNK1A1 acts on [activation, catalysis, inhibition, same complex, same reaction, shared input] GSK3B.
CSNK1A1 acts on [activation, catalysis, inhibition, same complex, shared input] AXIN1.
CSNK1A1 acts on [activation, catalysis, same complex, shared input] APC, CTNNB1.
CSNK1A1 acts on [activation, catalysis] GLI2.
CSNK1A1 acts on [activation, inhibition, same reaction] LRP6.
CSNK1A1 acts on [activation, inhibition] DVL1, DVL2, DVL3, WNT3A.
CSNK1A1 acts on [activation, same complex, shared input] NFATC2.
CSNK1A1 acts on [activation] FOXO1, SFN, TP53, YWHAB, YWHAE, YWHAG, YWHAH, YWHAQ, YWHAZ.
CSNK1A1 acts on [catalysis, same complex] APC2, PPP2CB, PPP2R5A, PPP2R5B, PPP2R5C, PPP2R5D, PPP2R5E.
CSNK1A1 acts on [catalysis] GLI3, SUFU.
CSNK1A1 acts on and is inhibited (-) by [activation, inhibition] FZD5, GSK3A.
CSNK1A1 acts on and is inhibited (-) by [catalysis, inhibition] ARR3, ARRB1, ARRB2, SAG.
CSNK1A1 is acted on by [activation, same reaction] FZD1, WNT1.
CSNK1A1 is acted on by [activation] CALM3, CDC42, FZD2, LRP5, MAP3K1, WNT8A, WNT8B.
CSNK1A1 is acted on by [catalysis] ADRM1, PSMA1, PSMA2, PSMA3, PSMA4, PSMA5, PSMA6, PSMA7, PSMB1, PSMB2, PSMB3, PSMB4, PSMB5, PSMB6, PSMB7, PSMC1, PSMC2, PSMC3, PSMC4, PSMC5, PSMC6, PSMD1, PSMD11, PSMD12, PSMD13, PSMD14, PSMD2, PSMD3, PSMD6, PSMD7, PSMD8, SEM1.
CSNK1A1 is acted on by [expression control] TCF7L2.
CSNK1A1 is functionally linked, without direction, to [same complex, shared input] AMER1, BTRC, CUL1, FBXW11, GRK2, NFATC3, RBX1, RPS27A, SKP1, SMO, UBA52, UBB, UBC.
CSNK1A1 is functionally linked, without direction, to [same reaction] CSNK2A1, MAPK14, PRKACA.
CSNK1A1 is inhibited by (-) [inhibition] CSNK2A2, CSNK2A3, FRAT1, FRAT2.